Dithiothreitol
Chlorocebus sabaeus, Comparative Toxicogenomics Database, MeSH D004229

Effects on cell and tissue processes:
- Dithiothreitol results in increased positive regulation of stress granule assembly, in Kidney, Cell Line (PMID 28241074)
